EC 3.6.5.5: dynamin GTPase (BRENDA) (part 3 of 6)
Reaction: GTP + H2O = GDP + phosphate

Otsuka, A.; Abe, T.; Watanabe, M.; Yagisawa, H.; Takei, K.; Yamada, H. Dynamin 2 is required for actin assembly in phagocytosis in Sertoli cells (2009), Biochem. Biophys. Res. Commun., 378, 478-482.
Organisms: Mus musculus
Protein: Dnm2 (P39054)
Natural substrates and products: dynamin 2 is required for actin assembly in phagocytosis in Sertoli cells, dynamin 2 is involved in PI(4,5)P2-induced actin polymerisation during phagocytosis
Inhibitors (-): dynasore (a dynamin inhibitor)
Localisation: vesicle (liposome)
Source tissue: RAW-264.7 cell; Ser-W3 cell; Sertoli cell; TM-4 cell
Names used: dynamin 2

Bonner, M.K.; Skop, A.R. Cell division screens and dynamin (2008), Biochem. Soc. Trans., 36, 431-435.
Organisms: Caenorhabditis elegans, Danio rerio, Drosophila melanogaster, Saccharomyces cerevisiae
Protein: dyn-1 (P39055) [Caenorhabditis elegans]
Natural substrates and products: dynamin is a midbody protein associated with membrane remodelling that is also required for cytokinesis. Dynamin may also function as a link between the plasma membrane and actin filaments through interactions with proteins like Abp1, profilin, or cortacin. Alternatively, dynamin assembled on plasma membranes can act as structural component that organizes and stabilizes acti filaments at the furrow membrane, therefore being a platform from which the contractile ring forms. [Drosophila melanogaster, Caenorhabditis elegans, Danio rerio]
Substrates and products: GTP + H2O -> GDP + phosphate [Drosophila melanogaster, Saccharomyces cerevisiae, Caenorhabditis elegans, Danio rerio]
Localisation: Golgi apparatus (isoform Dyn2aa is localized to plasma membrane and Golgi apparatus) [Drosophila melanogaster, Caenorhabditis elegans]; plasma membrane [Saccharomyces cerevisiae, Danio rerio]; plasma membrane (isoform Dyn2ab is restricetd to the plasma membrane while isoform Dyn2aa is localized to plasma membrane and Golgi apparatus) [Drosophila melanogaster, Caenorhabditis elegans]
Source tissue: epithelial cell [Drosophila melanogaster, Caenorhabditis elegans]
Names used: Dyn1 (isoform) [Drosophila melanogaster, Danio rerio, Caenorhabditis elegans]; DYN2 (isoform) [Drosophila melanogaster, Caenorhabditis elegans, Danio rerio]; Dyn2aa (isoform) [Drosophila melanogaster, Caenorhabditis elegans, Danio rerio]; Dyn2ab (isoform) [Drosophila melanogaster, Caenorhabditis elegans, Danio rerio]; Dyn3 (isoform) [Drosophila melanogaster, Caenorhabditis elegans, Danio rerio]; dynamin 1 (isoform, originally identified as a microtubule-binding protein) [Drosophila melanogaster, Danio rerio, Caenorhabditis elegans]; dynamin 2 (isoform, plays a key role in endocytosis, actin dynamics, and membrane trafficking and is the only isoform that functions during cytokinesis) [Drosophila melanogaster, Caenorhabditis elegans, Danio rerio]; dynamin 3 (isoform) [Drosophila melanogaster, Caenorhabditis elegans, Danio rerio]; Vps1p (required for normal actin organization) [Saccharomyces cerevisiae]

Otomo, M.; Takahashi, K.; Miyoshi, H.; Osada, K.; Nakashima, H.; Yamaguchi, N. Some selective serotonin reuptake inhibitors inhibit dynamin I guanosine triphosphatase (GTPase) (2008), Biol. Pharm. Bull., 31, 1489-1495.
Organisms: Mus musculus
Substrates and products: GTP + H2O -> GDP + phosphate
Activators (+): L-phosphatidylserine (binds the pleckstrin homology domain of dynamin and enhances its GTPase activity); phosphatidylinositol-4,5-bisphosphate (binds the pleckstrin homology domain of dynamin and enhances its GTPase activity)
Inhibitors (-): (1R,2R)-2-(aminomethyl)-N,N-diethyl-1-phenyl-cyclopropane-1-carboxamide (milnacipran); (3S-trans)-3-((1,3-benzodioxol-5-yloxy)methyl)-4-(4-fluorophenyl)-piperidine (paroxetine); 1,2,3,4,10,14b-hexahydro-2-methyldibenzo[c,f]pyrazino[1,2-a]azepine (mianserin); 1-[3-(dimethylamino)propyl]-1-(4-fluorophenyl)-1,3-dihydro[2]benzofuran-5-carbonitrile (citalopram); 10,11-dihydro-5-[3-(methylamino)propyl]-5H-dibenz[b,f]azepine (desipramine); 2-((8-chlorodibenzo(b,f)thiepin-10-yl)oxy)-N,N-dimethylethylamine (zotepine); 3-(10,11-dihydro-5H-dibenzo[a,d]cyclohepten-5-ylidene)-N-methyl-1-propanamine (nortriptyline); 3-(2-chloro-10H-phenothiazin-10-yl)-N,N-dimethyl-propan-1-amine (chlorpromazine); 3-(5,6-dihydrobenzo[b][1]benzazepin-11-yl)-N,N-dimethylpropan-1-amine (imipramine); 3-(9-chloro-5,6-dihydrobenzo[b][1]benzazepin-11-yl)-N,N-dimethylpropan-1-amine (clomipramine); 4-[4-(4-chlorophenyl)-4-hydroxy-1-piperidyl]-1-(4-fluorophenyl)-butan-1-one (haloperidol); 5H-dibenz[b,f]azepine-5-carboxamide (carbamazepine); fluvoxamine (a noncompetitive inhibitor of dynamin I with respect to GTP and a competitive inhibitor with respect to L-phosphatidylserine); methyl 2-phenyl-2-(2-piperidyl)acetate (methylphenidate); myristyl trimethyl ammonium bromide (standard inhibitor of dynamin I); N-(2-diethylaminoethyl)-2-methoxy-5-methylsulfonyl-benzamide (tiapride); N-methyl-3-phenyl-3-[4-(trifluoromethyl)phenoxy]-propan-1-amine (fluoxetine); N-methyl-9,10-ethanoanthracene-9(10H)-propanamine (maprotiline); N-[(1-ethylpyrrolidin-2-yl)methyl]-2-methoxy-5-sulfamoyl-benzamide (sulpiride); sertraline (a mixed type inhibitor with respect to both GTP and L-phosphatidylserine)
IC50: 0.0073 mM for sertraline (in 10 mM Tris-HCl, 10 mM NaCl, 2 mM Mg2+, at 30°C); 0.0147 mM for fluvoxamine (in 10 mM Tris-HCl, 10 mM NaCl, 2 mM Mg2+, at 30°C); 0.0211 mM for N-methyl-9,10-ethanoanthracene-9(10H)-propanamine (in 10 mM Tris-HCl, 10 mM NaCl, 2 mM Mg2+, at 30°C); 0.0234 mM for (3S-trans)-3-((1,3-benzodioxol-5-yloxy)methyl)-4-(4-fluorophenyl)-piperidine (in 10 mM Tris-HCl, 10 mM NaCl, 2 mM Mg2+, at 30°C); 0.0241 mM for myristyl trimethyl ammonium bromide (in 10 mM Tris-HCl, 10 mM NaCl, 2 mM Mg2+, at 30°C); 0.0299 mM for 3-(9-chloro-5,6-dihydrobenzo[b][1]benzazepin-11-yl)-N,N-dimethylpropan-1-amine (in 10 mM Tris-HCl, 10 mM NaCl, 2 mM Mg2+, at 30°C); 0.0334 mM for N-methyl-3-phenyl-3-[4-(trifluoromethyl)phenoxy]-propan-1-amine (in 10 mM Tris-HCl, 10 mM NaCl, 2 mM Mg2+, at 30°C); 0.0372 mM for 2-[(8-chlorodibenzo[b,f]thiepin-10-yl)oxy]-N,N-dimethylethanamine (in 10 mM Tris-HCl, 10 mM NaCl, 2 mM Mg2+, at 30°C); 0.0472 mM for 3-(2-chloro-10H-phenothiazin-10-yl)-N,N-dimethyl-propan-1-amine (in 10 mM Tris-HCl, 10 mM NaCl, 2 mM Mg2+, at 30°C); 0.064 mM for 3-(10,11-dihydro-5H-dibenzo[a,d]cyclohepten-5-ylidene)-N-methyl-1-propanamine (in 10 mM Tris-HCl, 10 mM NaCl, 2 mM Mg2+, at 30°C); 0.1 mM for 4-[4-(4-chlorophenyl)-4-hydroxy-1-piperidyl]-1-(4-fluorophenyl)-butan-1-one (IC50 above 0.1 mM, in 10 mM Tris-HCl, 10 mM NaCl, 2 mM Mg2+, at 30°C); 0.1 mM for N-[(1-ethylpyrrolidin-2-yl)methyl]-2-methoxy-5-sulfamoyl-benzamide (IC50 above 0.1 mM, in 10 mM Tris-HCl, 10 mM NaCl, 2 mM Mg2+, at 30°C); 0.1 mM for N-(2-diethylaminoethyl)-2-methoxy-5-methylsulfonyl-benzamide (IC50 above 0.1 mM, in 10 mM Tris-HCl, 10 mM NaCl, 2 mM Mg2+, at 30°C); 0.1 mM for methyl 2-phenyl-2-(2-piperidyl)acetate (IC50 above 0.1 mM, in 10 mM Tris-HCl, 10 mM NaCl, 2 mM Mg2+, at 30°C); 0.1 mM for 3-(5,6-dihydrobenzo[b][1]benzazepin-11-yl)-N,N-dimethylpropan-1-amine (IC50 above 0.1 mM, in 10 mM Tris-HCl, 10 mM NaCl, 2 mM Mg2+, at 30°C); 0.1 mM for 10,11-dihydro-5-[3-(methylamino)propyl]-5H-dibenz[b,f]azepine (IC50 above 0.1 mM, in 10 mM Tris-HCl, 10 mM NaCl, 2 mM Mg2+, at 30°C); 0.1 mM for 1,2,3,4,10,14b-hexahydro-2-methyldibenzo[c,f]pyrazino[1,2-a]azepine (IC50 above 0.1 mM, in 10 mM Tris-HCl, 10 mM NaCl, 2 mM Mg2+, at 30°C); 0.1 mM for 5H-dibenz[b,f]azepine-5-carboxamide (IC50 above 0.1 mM, in 10 mM Tris-HCl, 10 mM NaCl, 2 mM Mg2+, at 30°C); 0.1 mM for (1R,2R)-2-(aminomethyl)-N,N-diethyl-1-phenyl-cyclopropane-1-carboxamide (IC50 above 0.1 mM, in 10 mM Tris-HCl, 10 mM NaCl, 2 mM Mg2+, at 30°C); 0.1 mM for 1-[3-(dimethylamino)propyl]-1-(4-fluorophenyl)-1,3-dihydro[2]benzofuran-5-carbonitrile (IC50 above 0.1 mM, in 10 mM Tris-HCl, 10 mM NaCl, 2 mM Mg2+, at 30°C)
KM: 0.0253 mM for GTP (in 10 mM Tris-HCl, 10 mM NaCl, 2 mM Mg2+, at 30°C)
Source tissue: neuron (neuronal dynamin I plays a critical role in the recycling of synaptic vesicles, and thus in nervous system function)
Cloning: His-tagged dynamin I is expressed in Escherichia coli Rosetta2 (DE3) cells
Purification: TALON metal affinity resin column chromatography and MonoQ column chroamtography
Names used: Dyn I; dynamin I GTPase; dynamin I guanosine triphosphatase

Pucadyil, T.J.; Schmid, S.L. Real-time visualization of dynamin-catalyzed membrane fission and vesicle release (2008), Cell, 135, 1263-1275.
Organisms: Homo sapiens
Natural substrates and products: dynamin assembles at the necks of budded vesicles in vivo and functions in membrane fission, dynamin alone is sufficient to catalyze membrane fission and vesiculation from a fluid membrane reservoir
Substrates and products: GTP + H2O -> GDP + phosphate
Localisation: membrane
Variants: R399A (the mutant displays a severe defect in quaternary structure in solution and on membranes, no detectable membrane tubulation is observed with R399A, nor is R399A capable of mediating membrane fission, R399A is also unable to inhibit fission catalyzed by wild type dynamin); S45N (the mutant is defective in GTP binding)
Names used: dynamin

Bashkirov, P.V.; Akimov, S.A.; Evseev, A.I.; Schmid, S.L.; Zimmerberg, J.; Frolov, V.A. GTPase cycle of dynamin is coupled to membrane squeeze and release, leading to spontaneous fission (2008), Cell, 135, 1276-1286.
Organisms: Homo sapiens
Natural substrates and products: dynamin is critically involved in membrane fission during endocytosis, dynamin acts as a catalyst of membrane remodelling bringing membrane nanotubes to the point of spontaneous fission via creation of regulated curvature constraints
Substrates and products: GTP + H2O -> GDP + phosphate
Localisation: membrane
Names used: dynamin

Odell, L.R.; Chau, N.; Mariana, A.; Graham, M.E.; Robinson, P.J.; McCluskey, A. Azido and diazarinyl analogues of bis-tyrphostin as asymmetrical inhibitors of dynamin GTPase (2009), ChemMedChem, 4, 1182-1188.
Organisms: Ovis aries
Substrates and products: GTP + H2O -> GDP + phosphate
Activators (+): Phospholipid (stimulates GTPase activity of dynamin)
Inhibitors (-): (2E)-2-cyano-N-(3-[[(2E)-2-cyano-3-(3,4-dimethoxyphenyl)prop-2-enoyl]amino]propyl)-3-(3,4-dihydroxyphenyl)prop-2-enamide; (2E)-2-cyano-N-(3-[[(2E)-2-cyano-3-(4-hydroxyphenyl)prop-2-enoyl]amino]propyl)-3-(3,4-dihydroxyphenyl)prop-2-enamide; (2E)-2-cyano-N-(3-[[(2E)-2-cyano-3-phenylprop-2-enoyl]amino]propyl)-3-(3,4-dihydroxyphenyl)prop-2-enamide; (2E,2'E)-N,N'-(2-hydroxypropane-1,3-diyl)bis[2-cyano-3-(3,4-dihydroxyphenyl)prop-2-enamide]; (2E,2'E)-N,N'-(2-phenoxypropane-1,3-diyl)bis[2-cyano-3-(3,4-dihydroxyphenyl)prop-2-enamide]; (2E,2'E)-N,N'-(2-propoxypropane-1,3-diyl)bis[2-cyano-3-(3,4-dihydroxyphenyl)prop-2-enamide]; 2-cyano-N-[3-[2-cyano-3-(3,4-dihydroxyphenyl)acryloylamino]-propyl] 3-[4-(3-trifluoromethyl-3H-diazirin-3-yl)phenyl]acrylamide; 3-(4-azidophenyl)-2-cyano-N-[3-[2-cyano-3-(3,4-dihydroxyphenyl)acryloylamino]propyl]acrylamide; 4-azido-N-(2-[2-cyano-3-(3,4-dihydroxyphenyl)acryloylamino]-1-[[2-cyano-3-(3,4-dihydroxyphenyl)acryloylamino]methyl]ethyl)-2,3,5,6-tetrafluorobenzamide; bis-tyrphostin (potent inhibitor of the phospholipid-stimulated GTPase activity of dynamin); N-[2-[[(2E)-2-cyano-3-(3,4-dihydroxyphenyl)prop-2-enoyl]amino]-1-([[(2E)-2-cyano-3-(3,4-dihydroxyphenyl)prop-2-enoyl]amino]methyl)ethyl]benzamide
IC50: 0.0017 mM for bis-tyrphostin (in 10 mM Tris, 10 mM NaCl, 2 mM Mg2+, at 30°C); 0.0051 mM for (2E,2'E)-N,N'-(2-hydroxypropane-1,3-diyl)bis[2-cyano-3-(3,4-dihydroxyphenyl)prop-2-enamide] (in 10 mM Tris, 10 mM NaCl, 2 mM Mg2, at 30°C); 0.0064 mM for 3-(4-azidophenyl)-2-cyano-N-[3-[2-cyano-3-(3,4-dihydroxyphenyl)acryloylamino]propyl]acrylamide (in 10 mM Tris, 10 mM NaCl, 2 mM Mg2+, at 30°C); 0.0369 mM for 2-cyano-N-[3-[2-cyano-3-(3,4-dihydroxyphenyl)acryloylamino]-propyl] 3-[4-(3-trifluoromethyl-3H-diazirin-3-yl)phenyl]acrylamide (in 10 mM Tris, 10 mM NaCl, 2 mM Mg2+, at 30°C); 0.044 mM for (2E)-2-cyano-N-(3-[[(2E)-2-cyano-3-(3,4-dimethoxyphenyl)prop-2-enoyl]amino]propyl)-3-(3,4-dihydroxyphenyl)prop-2-enamide (in 10 mM Tris, 10 mM NaCl, 2 mM Mg2, at 30°C); 0.051 mM for (2E)-2-cyano-N-(3-[[(2E)-2-cyano-3-(4-hydroxyphenyl)prop-2-enoyl]amino]propyl)-3-(3,4-dihydroxyphenyl)prop-2-enamide (in 10 mM Tris, 10 mM NaCl, 2 mM Mg2, at 30°C); 0.146 mM for (2E)-2-cyano-N-(3-[[(2E)-2-cyano-3-phenylprop-2-enoyl]amino]propyl)-3-(3,4-dihydroxyphenyl)prop-2-enamide (in 10 mM Tris, 10 mM NaCl, 2 mM Mg2, at 30°C); 0.5 mM for 4-azido-N-(2-[2-cyano-3-(3,4-dihydroxyphenyl)acryloylamino]-1-[[2-cyano-3-(3,4-dihydroxyphenyl)acryloylamino]methyl]ethyl)-2,3,5,6-tetrafluorobenzamide (IC50 above 0.5 mM, in 10 mM Tris, 10 mM NaCl, 2 mM Mg2+, at 30°C); 0.5 mM for (2E,2'E)-N,N'-(2-phenoxypropane-1,3-diyl)bis[2-cyano-3-(3,4-dihydroxyphenyl)prop-2-enamide] (IC50 above 0.5 mM, in 10 mM Tris, 10 mM NaCl, 2 mM Mg2, at 30°C); 0.5 mM for (2E,2'E)-N,N'-(2-propoxypropane-1,3-diyl)bis[2-cyano-3-(3,4-dihydroxyphenyl)prop-2-enamide] (IC50 above 0.5 mM, in 10 mM Tris, 10 mM NaCl, 2 mM Mg2, at 30°C); 0.5 mM for N-[2-[[(2E)-2-cyano-3-(3,4-dihydroxyphenyl)prop-2-enoyl]amino]-1-([[(2E)-2-cyano-3-(3,4-dihydroxyphenyl)prop-2-enoyl]amino]methyl)ethyl]benzamide (IC50 above 0.5 mM, in 10 mM Tris, 10 mM NaCl, 2 mM Mg2, at 30°C)
Source tissue: brain
Names used: dynamin I

Huynh, K.K.; Grinstein, S. Phagocytosis: dynamins dual role in phagosome biogenesis (2008), Curr. Biol., 18, R563-R565.
Organisms: Caenorhabditis elegans
Protein: dyn-1 (P39055)
Natural substrates and products: dynamin regulates the focal exocytosis of endomembranes at the site of phagocytosis and accumulates on the nascent phagosome in a complex with inactive Vps34 and Rab5-GDP
Substrates and products: GTP + H2O -> GDP + phosphate
Names used: Dyn-1

Chalker, D.L. Ciliate biology: dynamin goes nuclear (2008), Curr. Biol., 18, R923-R925.
Organisms: Tetrahymena thermophila
Protein: DRP6 (Q38KF5)
Natural substrates and products: Drp6 does not participate in nuclear protein import
Localisation: macronucleus (Drp6 localizes to the developing macronucleus and is required for macronucleus differentiation)
Names used: DRP; Drp6; dynamin-related protein

Breinich, M.S.; Ferguson, D.J.; Foth, B.J.; van Dooren, G.G.; Lebrun, M.; Quon, D.V.; Striepen, B.; Bradley, P.J.; Frischknecht, F.; Carruthers, V.B.; Meissner, M. A dynamin is required for the biogenesis of secretory organelles in Toxoplasma gondii (2009), Curr. Biol., 19, 277-286.
Organisms: Toxoplasma gondii
Natural substrates and products: DrpB is required during replication to generate vesicles for the regulated secretory pathway that form the unique secretory organelles, DrpB is required for the transport of secretory proteins
Substrates and products: GTP + H2O -> GDP + phosphate
Localisation: cytoplasm (DrpB accumulates in a cytoplasmic region close to the Golgi that breaks up during replication and reforms after assembly of the daughter cells)
Source tissue: tachyzoite
Organic solvents: Triton X-100 (DrpB is almost completely insoluble and can only be partially solubilized by detergent extraction (2% Triton X-100))
Names used: DrpB; dynamin-related protein B

Cassidy-Stone, A.; Chipuk, J.E.; Ingerman, E.; Song, C.; Yoo, C.; Kuwana, T.; Kurth, M.J.; Shaw, J.T.; Hinshaw, J.E.; Green, D.R.; Nunnari, J. Chemical inhibition of the mitochondrial division dynamin reveals its role in Bax/Bak-dependent mitochondrial outer membrane permeabilization (2008), Dev. Cell, 14, 193-204.
Organisms: Saccharomyces cerevisiae
Substrates and products: GTP + H2O -> GDP + phosphate
Inhibitors (-): mitochondrial division inhibitor (selectively inhibits the mitochondrial division dynamin, is a selective inhibitor of the mitochondrial division dynamin-related GTPase Drp1, and has no effect on either basal or assembly-stimulated rates of GTP hydrolysis for dynamin-1)
Localisation: membrane; mitochondrion
Names used: Drp1; dynamin-1; dynamin-related GTPase; mitochondrial division dynamin; mitochondrial inner membrane fusion dynamin Mgm1

Hamao, K.; Morita, M.; Hosoya, H. New function of the proline rich domain in dynamin-2 to negatively regulate its interaction with microtubules in mammalian cells (2009), Exp. Cell Res., 315, 1336-1345.
Organisms: Rattus norvegicus
Protein: Dnm2 (P39052)
Localisation: microtubule (dynamin along microtubules is only observed at the spindle midzone during mitosis but not in interphase cells)
Variants: K44A (mutant with reduced the GTP binding affinity and therefore impaired the GTPase activity); GFP-dynamin-2-(1-786), a truncated mutant lacking a C-terminal portion of the proline rich domain, localizes along microtubules in interphase HeLa cells
Cloning: expressed in HeLa cells
Names used: dynamin-2

Reems, J.A.; Wang, W.; Tsubata, K.; Abdurrahman, N.; Sundell, B.; Tijssen, M.R.; van der Schoot, E.; Di Summa, F.; Patel-Hett, S.; Italiano, J.; Gilligan, D.M. Dynamin 3 participates in the growth and development of megakaryocytes (2008), Exp. Hematol., 36, 1714-1727.
Organisms: Homo sapiens
Protein: DNM3 (Q9UQ16)
Substrates and products: GTP + H2O -> GDP + phosphate
Localisation: cytoplasm (dynamin 3 is distributed diffusely throughout the cytoplasm of megakaryocytes with a punctuate appearance in proplatelet processes)
Source tissue: megakaryocyte (dynamin 3 participates in the growth and development of megakaryocytes)
Cloning: expressed in umbilical cord blood CD34+ cells
Names used: DNM3; dynamin 3

Atapattu, D.N.; Albrecht, R.M.; McClenahan, D.J.; Czuprynski, C.J. Dynamin-2-dependent targeting of mannheimia haemolytica leukotoxin to mitochondrial cyclophilin D in bovine lymphoblastoid cells (2008), Infect. Immun., 76, 5357-5365.
Organisms: Bos taurus
Protein: DNM2 (A6H7I5)
Substrates and products: GTP + H2O -> GDP + phosphate
Inhibitors (-): cyclosporin A (treating BL-3 cells with 0.005 mM cyclosporine depletes mitochondrial dynamin-2)
Localisation: membrane (leukotoxin mobilizes dynamin-2 from mitochondria to the cell membrane); mitochondrion (mitochondria are the principal source of dynamin-2 in BL-3 cells)
Source tissue: BL-3 cell; leukocyte
Names used: dynamin-2

Shin, N.; Ahn, N.; Chang-Ileto, B.; Park, J.; Takei, K.; Ahn, S.G.; Kim, S.A.; Di Paolo, G.; Chang, S. SNX9 regulates tubular invagination of the plasma membrane through interaction with actin cytoskeleton and dynamin 2 (2008), J. Cell Sci., 121, 1252-1263.
Organisms: Homo sapiens
Natural substrates and products: sorting nexin 9-induced tubulation is antagonized dynamin 2, sorting nexin 9 binds dynamin 2 and N-WASP, and this interaction regulates the tubulating activity of SNX9 in conjunction with the actin cytoskeleton
Localisation: cytosol; membrane
Source tissue: HEK-293T cell
Variants: K44A (GTPase-deficient mutant)
Names used: dynamin 2

Murphy, J.E.; Vohra, R.S.; Dunn, S.; Holloway, Z.G.; Monaco, A.P.; Homer-Vanniasinkam, S.; Walker, J.H.; Ponnambalam, S. Oxidised LDL internalisation by the LOX-1 scavenger receptor is dependent on a novel cytoplasmic motif and is regulated by dynamin-2 (2008), J. Cell Sci., 121, 2136-2147.
Organisms: Rattus norvegicus
Protein: Dnm2 (P39052)
Natural substrates and products: LOX-1 internalisation is regulated by dynamin-2
Localisation: plasma membrane
Variants: K44A (the dominant-negative mutation locks the protein in a membrane-associated GTP-bound state, thus blocking plasma membrane scission)
Cloning: expressed in HeLa cells
Names used: dynamin-2

Van Hamme, E.; Dewerchin, H.L.; Cornelissen, E.; Verhasselt, B.; Nauwynck, H.J. Clathrin- and caveolae-independent entry of feline infectious peritonitis virus in monocytes depends on dynamin (2008), J. Gen. Virol., 89, 2147-2156.
Organisms: Felis catus
Natural substrates and products: feline infectious peritonitis virus enters monocytes through a clathrin- and caveolae-independent pathway that strongly depends on dynamin
Inhibitors (-): dynamin inhibitory peptide
Source tissue: monocyte
Names used: dynamin

Arneson, L.N.; Segovis, C.M.; Gomez, T.S.; Schoon, R.A.; Dick, C.J.; Lou, Z.; Billadeau, D.D.; Leibson, P.J. Dynamin 2 regulates granule exocytosis during NK cell-mediated cytotoxicity (2008), J. Immunol., 181, 6995-7001.
Organisms: Homo sapiens
Natural substrates and products: dynamin 2 regulates granule exocytosis during natural killer cell-mediated cytotoxicity
Inhibitors (-): dynasore
Localisation: cytolytic granule (dynamin 2 localizes with lytic granules and polarizes to the natural killer cell-target interface where it regulates the final fusion of lytic granules with the plasma membrane)
Source tissue: natural killer cell
Names used: DYN2; dynamin 2

Marina-Garcia, N.; Franchi, L.; Kim, Y.G.; Hu, Y.; Smith, D.E.; Boons, G.J.; Nunez, G. Clathrin- and dynamin-dependent endocytic pathway regulates muramyl dipeptide internalization and NOD2 activation (2009), J. Immunol., 182, 4321-4327.
Organisms: Mus musculus
Natural substrates and products: dynamin is required for budding of clathrin-coated vesicles from the plasma membrane, functional dynamin is required for muramyl dipeptide-induced internalization and signaling
Substrates and products: GTP + H2O -> GDP + phosphate
Inhibitors (-): dynasore
Localisation: plasma membrane
Source tissue: macrophage
Variants: K44A (dominant-negative dynamin mutant)
Names used: dynamin

Xu, A.J.; Kuramasu, A.; Maeda, K.; Kinoshita, K.; Takayanagi, S.; Fukushima, Y.; Watanabe, T.; Yanagisawa, T.; Sukegawa, J.; Yanai, K. Agonist-induced internalization of histamine H2 receptor and activation of extracellular signal-regulated kinases are dynamin-dependent (2008), J. Neurochem., 107, 208-217.
Organisms: Rattus norvegicus
Natural substrates and products: dynamin is a binding partner of histamine H2 receptor, agonist-induced internalization of histamine H2 receptor and activation of extracellular signal-regulated kinases are dynamin-dependent. Dynamin is not involved in adenylate cyclase activation or desensitisation.
Substrates and products: GTP + H2O -> GDP + phosphate
Variants: K44E (dominant-negative form of dynamin)
Cloning: expressed in HEK-293 cells
Names used: dynamin

Liu, Y.W.; Surka, M.C.; Schroeter, T.; Lukiyanchuk, V.; Schmid, S.L. Isoform and splice-variant specific functions of dynamin-2 revealed by analysis of conditional knock-out cells (2008), Mol. Biol. Cell, 19, 5347-5359.
Organisms: Homo sapiens, Rattus norvegicus
Protein: DNM1 (Q05193) [Homo sapiens]; Dnm1 (P21575), Dnm2 (P39052), Dnm3 (Q08877) [Rattus norvegicus]
Natural substrates and products: dynamin 2 is specifically required for clathrin-mediated endocytosis in fibroblastoid cells, p75 export from the Golgi, and PDGF-stimulated macropinocytosis and cytokinesis, but not for other endocytic pathways, clathrin-mediated endocytosis and p75 exocytosis are efficiently rescued by reintroduction of dynamin 2, but not dynamin 1, suggesting that these two isoforms function differentially in vesicular trafficking in nonneuronal cells. Both isoforms rescue macropinocytosis and cytokinesis, suggesting that dynamin function in these processes may be mechanistically distinct from its role in clathrin-mediated endocytosis. Although all four dynamin 2 splice variants can equally restore clathrin-mediated endocytosis, dynamin 2ba and dynamin 2bb are more effective at restoring p75 exocytosis. [Rattus norvegicus]
Substrates and products: GTP + H2O -> GDP + phosphate [Rattus norvegicus, Homo sapiens]
Variants: K44A (dominant-negative dynamin mutant) [Rattus norvegicus, Homo sapiens]
Cloning: expressed in a fibroblastoid cell line and in embryonic stem cells [Rattus norvegicus, Homo sapiens]
Names used: Dyn [Rattus norvegicus, Homo sapiens]; Dyn1 (isoform) [Rattus norvegicus, Homo sapiens]; DYN2 (isoform) [Rattus norvegicus]; Dyn2ba (splice variant) [Rattus norvegicus]; Dyn2bb (splice variant) [Rattus norvegicus]; Dyn3 (isoform) [Rattus norvegicus]; dynamin [Rattus norvegicus, Homo sapiens]

Fernandez, N.; Monczor, F.; Baldi, A.; Davio, C.; Shayo, C. Histamine H2 receptor trafficking: role of arrestin, dynamin, and clathrin in histamine H2 receptor internalization (2008), Mol. Pharmacol., 74, 1109-1118.
Organisms: Homo sapiens
Natural substrates and products: dynamin is involved in histamine H2 receptor endocytosis
Substrates and products: GTP + H2O -> GDP + phosphate
Source tissue: U-937 cell
Variants: K44A (dominant-negative mutants of dynamin, the mutant is defective in its GTP binding site, effectively blocking dynamin-mediated endocytosis at a stage after the initiation of the coat assembly and preceding the sequestration into deeply invaginated coated pits)
Cloning: expression in COS-7 cells
Names used: dynamin

Sinjoanu, R.C.; Kleinschmidt, S.; Bitner, R.S.; Brioni, J.D.; Moeller, A.; Ferreira, A. The novel calpain inhibitor A-705253 potently inhibits oligomeric beta-amyloid-induced dynamin 1 and tau cleavage in hippocampal neurons (2008), Neurochem. Int., 53, 79-88.
Organisms: Homo sapiens
Inhibitors (-): oligomeric beta-amyloid (induces dynamin 1 cleavage and depletion, 0.001 mM of A-705253 potently inhibits oligomeric beta-amyloid-induced dynamin 1 cleavage)
Source tissue: hippocampus; neuron
Molecular weight: 100000 Da (full-length dynamin 1, SDS-PAGE)
Names used: Dyn1; dynamin 1

Abe, M.; Fujiwara, M.; Kurotani, K.; Yokoi, S.; Shimamoto, K. Identification of dynamin as an interactor of rice GIGANTEA by tandem affinity purification (TAP) (2008), Plant Cell Physiol., 49, 420-432.
Organisms: Oryza sativa
Natural substrates and products: dynamin interacts with the Gigantea gene in vivo
Names used: dynamin

Rappoport, J.Z.; Heyman, K.P.; Kemal, S.; Simon, S.M. Dynamics of dynamin during clathrin mediated endocytosis in PC12 cells (2008), PLoS ONE, 3, e2416.
Organisms: Rattus norvegicus
Protein: Dnm1 (P21575), Dnm2 (P39052)
Source tissue: nervous system (dynamin2 is ubiquitously expressed, while dynamin1 is restricted to the nervous system); PC-12 cell
Names used: dynamin1 (isoform); dynamin2 (isoform)

Miyagishima, S.Y.; Kuwayama, H.; Urushihara, H.; Nakanishi, H. Evolutionary linkage between eukaryotic cytokinesis and chloroplast division by dynamin proteins (2008), Proc. Natl. Acad. Sci. USA, 105, 15202-15207.
Organisms: Arabidopsis thaliana, Dictyostelium discoideum
Protein: dlpB (Q54MH8), dlpC (Q55AX0), dlpA (Q55F94) [Dictyostelium discoideum]
Natural substrates and products: DRP5 is involved in cytokinesis [Arabidopsis thaliana]; the dynamin isoform DlpB is involved in cytokinesis [Dictyostelium discoideum]; the dynamin isoform DlpC is involved in cytokinesis [Dictyostelium discoideum]; the dynamin isoforms DlpA is involved in cytokinesis [Dictyostelium discoideum]
Localisation: isoform DlpA localization is detected at the cleavage furrow in cells during telophase and at sites where cells has divided [Dictyostelium discoideum]; nucleus (in the prophase, speckles of DRP5A are detected around the nucleus) [Arabidopsis thaliana]
Source tissue: root tip [Arabidopsis thaliana]; seedling [Arabidopsis thaliana]
Variants: K75A (dominant-negative mutant of DRP5) [Arabidopsis thaliana]
Names used: DlpA (isoform) [Dictyostelium discoideum]; DlpB (isoform) [Dictyostelium discoideum]; DlpC (isoform) [Dictyostelium discoideum]; DRP5A [Arabidopsis thaliana]; dynamin [Arabidopsis thaliana, Dictyostelium discoideum]

Robertson, M.; Hadzic, G.; Ambrus, J.; Pome, D.; Hyde, E.; Whiting, A.; Mariana, A.; Von Kleist, L.; Chau, N.; Haucke, V.; Robinson, P.; McCluskey, A. The rhodadyns, a new class of small molecule inhibitors of dynamin GTPase activity (2012), ACS Med. Chem. Lett., 3, 352-356.
Organisms: Homo sapiens
Inhibitors (-): (5Z)-3-(prop-2-en-1-yl)-5-(quinoxalin-2-ylmethylidene)-2-thioxo-1,3-thiazolidin-4-one; (5Z)-3-benzyl-5-(2H-chromen-3-ylmethylidene)-2-thioxo-1,3-thiazolidin-4-one; (5Z)-3-benzyl-5-(3,5-dichlorobenzylidene)-2-thioxo-1,3-thiazolidin-4-one; (5Z)-3-benzyl-5-(4-bromobenzylidene)-2-thioxo-1,3-thiazolidin-4-one; (5Z)-3-benzyl-5-(biphenyl-4-ylmethylidene)-2-thioxo-1,3-thiazolidin-4-one; (5Z)-3-benzyl-5-(quinoxalin-2-ylmethylidene)-2-thioxo-1,3-thiazolidin-4-one; (5Z)-3-benzyl-5-[(5-chloro-1-benzothiophen-3-yl)methylidene]-2-thioxo-1,3-thiazolidin-4-one; (5Z)-3-benzyl-5-[(6,8-dichloro-4-oxo-4H-chromen-3-yl)methylidene]-2-thioxo-1,3-thiazolidin-4-one; (5Z)-3-benzyl-5-[4-[3-(dimethylamino)propoxy]benzylidene]-2-thioxo-1,3-thiazolidin-4-one; (5Z)-3-ethyl-5-(quinoxalin-2-ylmethylidene)-2-thioxo-1,3-thiazolidin-4-one; (5Z)-5-(2,1,3-benzothiadiazol-5-ylmethylidene)-2-thioxo-1,3-thiazolidin-4-one; (5Z)-5-(2,1,3-benzothiadiazol-5-ylmethylidene)-3-(prop-2-en-1-yl)-2-thioxo-1,3-thiazolidin-4-one; (5Z)-5-(2,1,3-benzothiadiazol-5-ylmethylidene)-3-benzyl-2-thioxo-1,3-thiazolidin-4-one; (5Z)-5-(2,1,3-benzothiadiazol-5-ylmethylidene)-3-ethyl-2-thioxo-1,3-thiazolidin-4-one; (5Z)-5-(2,1,3-benzoxadiazol-5-ylmethylidene)-2-thioxo-1,3-thiazolidin-4-one; (5Z)-5-(2,1,3-benzoxadiazol-5-ylmethylidene)-3-(prop-2-en-1-yl)-2-thioxo-1,3-thiazolidin-4-one; (5Z)-5-(2,1,3-benzoxadiazol-5-ylmethylidene)-3-benzyl-2-thioxo-1,3-thiazolidin-4-one; (5Z)-5-(2,1,3-benzoxadiazol-5-ylmethylidene)-3-ethyl-2-thioxo-1,3-thiazolidin-4-one; (5Z)-5-(2H-chromen-3-ylmethylidene)-2-thioxo-1,3-thiazolidin-4-one; (5Z)-5-(2H-chromen-3-ylmethylidene)-3-(prop-2-en-1-yl)-2-thioxo-1,3-thiazolidin-4-one; (5Z)-5-(2H-chromen-3-ylmethylidene)-3-ethyl-2-thioxo-1,3-thiazolidin-4-one; (5Z)-5-(3,5-dichlorobenzylidene)-2-thioxo-1,3-thiazolidin-4-one; (5Z)-5-(3,5-dichlorobenzylidene)-3-(prop-2-en-1-yl)-2-thioxo-1,3-thiazolidin-4-one; (5Z)-5-(3,5-dichlorobenzylidene)-3-ethyl-2-thioxo-1,3-thiazolidin-4-one; (5Z)-5-(4-bromobenzylidene)-2-thioxo-1,3-thiazolidin-4-one; (5Z)-5-(4-bromobenzylidene)-3-(prop-2-en-1-yl)-2-thioxo-1,3-thiazolidin-4-one; (5Z)-5-(4-bromobenzylidene)-3-ethyl-2-thioxo-1,3-thiazolidin-4-one; (5Z)-5-(biphenyl-4-ylmethylidene)-2-thioxo-1,3-thiazolidin-4-one; (5Z)-5-(biphenyl-4-ylmethylidene)-3-(prop-2-en-1-yl)-2-thioxo-1,3-thiazolidin-4-one; (5Z)-5-(biphenyl-4-ylmethylidene)-3-ethyl-2-thioxo-1,3-thiazolidin-4-one; (5Z)-5-(quinoxalin-2-ylmethylidene)-2-thioxo-1,3-thiazolidin-4-one; (5Z)-5-[(5-chloro-1-benzothiophen-3-yl)methylidene]-2-thioxo-1,3-thiazolidin-4-one; (5Z)-5-[(5-chloro-1-benzothiophen-3-yl)methylidene]-3-(prop-2-en-1-yl)-2-thioxo-1,3-thiazolidin-4-one; (5Z)-5-[(5-chloro-1-benzothiophen-3-yl)methylidene]-3-ethyl-2-thioxo-1,3-thiazolidin-4-one; (5Z)-5-[(6,8-dichloro-4-oxo-4H-chromen-3-yl)methylidene]-2-thioxo-1,3-thiazolidin-4-one; (5Z)-5-[(6,8-dichloro-4-oxo-4H-chromen-3-yl)methylidene]-3-(prop-2-en-1-yl)-2-thioxo-1,3-thiazolidin-4-one; (5Z)-5-[(6,8-dichloro-4-oxo-4H-chromen-3-yl)methylidene]-3-ethyl-2-thioxo-1,3-thiazolidin-4-one; (5Z)-5-[4-[3-(dimethylamino)propoxy]benzylidene]-2-thioxo-1,3-thiazolidin-4-one; (5Z)-5-[4-[3-(dimethylamino)propoxy]benzylidene]-3-(prop-2-en-1-yl)-2-thioxo-1,3-thiazolidin-4-one; (5Z)-5-[4-[3-(dimethylamino)propoxy]benzylidene]-3-ethyl-2-thioxo-1,3-thiazolidin-4-one; 3-[(5Z)-4-oxo-5-(quinoxalin-2-ylmethylidene)-2-thioxo-1,3-thiazolidin-3-yl]propanoic acid; 3-[(5Z)-5-(2,1,3-benzothiadiazol-5-ylmethylidene)-4-oxo-2-thioxo-1,3-thiazolidin-3-yl]propanoic acid; 3-[(5Z)-5-(2,1,3-benzoxadiazol-5-ylmethylidene)-4-oxo-2-thioxo-1,3-thiazolidin-3-yl]propanoic acid; 3-[(5Z)-5-(2H-chromen-3-ylmethylidene)-4-oxo-2-thioxo-1,3-thiazolidin-3-yl]propanoic acid; 3-[(5Z)-5-(3,5-dichlorobenzylidene)-4-oxo-2-thioxo-1,3-thiazolidin-3-yl]propanoic acid; 3-[(5Z)-5-(4-bromobenzylidene)-4-oxo-2-thioxo-1,3-thiazolidin-3-yl]propanoic acid; 3-[(5Z)-5-(biphenyl-4-ylmethylidene)-4-oxo-2-thioxo-1,3-thiazolidin-3-yl]propanoic acid; 3-[(5Z)-5-[(5-chloro-1-benzothiophen-3-yl)methylidene]-4-oxo-2-thioxo-1,3-thiazolidin-3-yl]propanoic acid
Inhibitors (-): 3-[(5Z)-5-[(6,8-dichloro-4-oxo-4H-chromen-3-yl)methylidene]-4-oxo-2-thioxo-1,3-thiazolidin-3-yl]propanoic acid; 3-[(5Z)-5-[4-[3-(dimethylamino)propoxy]benzylidene]-4-oxo-2-thioxo-1,3-thiazolidin-3-yl]propanoic acid; rhodadyns are a class of small molecule inhibitors of dynamin GTPase activity; [(5Z)-4-oxo-5-(quinoxalin-2-ylmethylidene)-2-thioxo-1,3-thiazolidin-3-yl]acetic acid; [(5Z)-5-(2,1,3-benzothiadiazol-5-ylmethylidene)-4-oxo-2-thioxo-1,3-thiazolidin-3-yl]acetic acid; [(5Z)-5-(2,1,3-benzoxadiazol-5-ylmethylidene)-4-oxo-2-thioxo-1,3-thiazolidin-3-yl]acetic acid; [(5Z)-5-(2H-chromen-3-ylmethylidene)-4-oxo-2-thioxo-1,3-thiazolidin-3-yl]acetic acid; [(5Z)-5-(3,5-dichlorobenzylidene)-4-oxo-2-thioxo-1,3-thiazolidin-3-yl]acetic acid; [(5Z)-5-(4-bromobenzylidene)-4-oxo-2-thioxo-1,3-thiazolidin-3-yl]acetic acid; [(5Z)-5-(biphenyl-4-ylmethylidene)-4-oxo-2-thioxo-1,3-thiazolidin-3-yl]acetic acid; [(5Z)-5-[(5-chloro-1-benzothiophen-3-yl)methylidene]-4-oxo-2-thioxo-1,3-thiazolidin-3-yl]acetic acid; [(5Z)-5-[(6,8-dichloro-4-oxo-4H-chromen-3-yl)methylidene]-4-oxo-2-thioxo-1,3-thiazolidin-3-yl]acetic acid; [(5Z)-5-[4-[3-(dimethylamino)propoxy]benzylidene]-4-oxo-2-thioxo-1,3-thiazolidin-3-yl]acetic acid
IC50: 0.0031 mM for (5Z)-5-(3,5-dichlorobenzylidene)-3-ethyl-2-thioxo-1,3-thiazolidin-4-one (pH and temperature not specified in the publication); 0.0034 mM for [(5Z)-5-[(6,8-dichloro-4-oxo-4H-chromen-3-yl)methylidene]-4-oxo-2-thioxo-1,3-thiazolidin-3-yl]acetic acid (pH and temperature not specified in the publication); 0.0044 mM for 3-[(5Z)-5-(3,5-dichlorobenzylidene)-4-oxo-2-thioxo-1,3-thiazolidin-3-yl]propanoic acid (pH and temperature not specified in the publication); 0.0045 mM for (5Z)-5-[4-[3-(dimethylamino)propoxy]benzylidene]-3-(prop-2-en-1-yl)-2-thioxo-1,3-thiazolidin-4-one (pH and temperature not specified in the publication); 0.0051 mM for (5Z)-5-[(6,8-dichloro-4-oxo-4H-chromen-3-yl)methylidene]-3-ethyl-2-thioxo-1,3-thiazolidin-4-one (pH and temperature not specified in the publication); 0.0055 mM for (5Z)-5-[(5-chloro-1-benzothiophen-3-yl)methylidene]-2-thioxo-1,3-thiazolidin-4-one (pH and temperature not specified in the publication); 0.0055 mM for [(5Z)-5-(3,5-dichlorobenzylidene)-4-oxo-2-thioxo-1,3-thiazolidin-3-yl]acetic acid (pH and temperature not specified in the publication); 0.0071 mM for (5Z)-5-[4-[3-(dimethylamino)propoxy]benzylidene]-3-ethyl-2-thioxo-1,3-thiazolidin-4-one (pH and temperature not specified in the publication); 0.0074 mM for (5Z)-3-benzyl-5-[(6,8-dichloro-4-oxo-4H-chromen-3-yl)methylidene]-2-thioxo-1,3-thiazolidin-4-one (pH and temperature not specified in the publication); 0.0074 mM for (5Z)-5-(2,1,3-benzoxadiazol-5-ylmethylidene)-2-thioxo-1,3-thiazolidin-4-one (pH and temperature not specified in the publication); 0.0075 mM for (5Z)-5-(3,5-dichlorobenzylidene)-2-thioxo-1,3-thiazolidin-4-one (pH and temperature not specified in the publication); 0.01 mM for 3-[(5Z)-5-[(6,8-dichloro-4-oxo-4H-chromen-3-yl)methylidene]-4-oxo-2-thioxo-1,3-thiazolidin-3-yl]propanoic acid (pH and temperature not specified in the publication); 0.0123 mM for [(5Z)-5-[(5-chloro-1-benzothiophen-3-yl)methylidene]-4-oxo-2-thioxo-1,3-thiazolidin-3-yl]acetic acid (pH and temperature not specified in the publication); 0.022 mM for (5Z)-3-benzyl-5-[4-[3-(dimethylamino)propoxy]benzylidene]-2-thioxo-1,3-thiazolidin-4-one (pH and temperature not specified in the publication); 0.0235 mM for 3-[(5Z)-5-(2H-chromen-3-ylmethylidene)-4-oxo-2-thioxo-1,3-thiazolidin-3-yl]propanoic acid (pH and temperature not specified in the publication); 0.029 mM for (5Z)-5-[(6,8-dichloro-4-oxo-4H-chromen-3-yl)methylidene]-2-thioxo-1,3-thiazolidin-4-one (pH and temperature not specified in the publication); 0.031 mM for (5Z)-5-(3,5-dichlorobenzylidene)-3-(prop-2-en-1-yl)-2-thioxo-1,3-thiazolidin-4-one (pH and temperature not specified in the publication); 0.042 mM for 3-[(5Z)-5-(biphenyl-4-ylmethylidene)-4-oxo-2-thioxo-1,3-thiazolidin-3-yl]propanoic acid (pH and temperature not specified in the publication); 0.043 mM for (5Z)-5-(quinoxalin-2-ylmethylidene)-2-thioxo-1,3-thiazolidin-4-one (pH and temperature not specified in the publication); 0.048 mM for 3-[(5Z)-5-[(5-chloro-1-benzothiophen-3-yl)methylidene]-4-oxo-2-thioxo-1,3-thiazolidin-3-yl]propanoic acid (pH and temperature not specified in the publication); 0.05 mM for (5Z)-3-benzyl-5-(3,5-dichlorobenzylidene)-2-thioxo-1,3-thiazolidin-4-one (pH and temperature not specified in the publication); 0.053 mM for (5Z)-5-(2,1,3-benzoxadiazol-5-ylmethylidene)-3-benzyl-2-thioxo-1,3-thiazolidin-4-one (pH and temperature not specified in the publication); 0.073 mM for [(5Z)-5-(biphenyl-4-ylmethylidene)-4-oxo-2-thioxo-1,3-thiazolidin-3-yl]acetic acid (pH and temperature not specified in the publication); 0.09 mM for (5Z)-5-(2H-chromen-3-ylmethylidene)-2-thioxo-1,3-thiazolidin-4-one (pH and temperature not specified in the publication); 0.096 mM for 3-[(5Z)-5-(4-bromobenzylidene)-4-oxo-2-thioxo-1,3-thiazolidin-3-yl]propanoic acid (pH and temperature not specified in the publication); 0.134 mM for (5Z)-3-benzyl-5-(4-bromobenzylidene)-2-thioxo-1,3-thiazolidin-4-one (pH and temperature not specified in the publication)
Source tissue: osteosarcoma cell; U2-OS cell